Candidate Homo sapiens genes, from OCR of the figure and alias matching: NKILA, IKBKG, PSMA1, PSMA2, PSMA3, PSMA4, PSMA5, PSMA6, PSMA7, PSMA8, PSMB1, PSMB10, PSMB2, PSMB3, PSMB4, PSMB5, PSMB6, PSMB7, PSMB8, PSMB9, PSMC1, PSMC2, PSMC3, PSMC4, PSMC5, PSMC6, PSMD1, PSMD10, PSMD11, PSMD12, PSMD13, PSMD14, PSMD2, PSMD3, PSMD4, PSMD5, PSMD6, PSMD7, PSMD8, PSMD9, PSME1, PSME2, PSME3, PSMF1, SEM1, USP5, CD40, ARHGEF7, ASCC1, H3P40, CHUK, IKBKB, IKBKE, TBK1, RELA, SYT1, GORASP1, WNK1, RELB, CUX1, NFKB2, OAS3, PMEL, SART3, TPX2, SND1, ASCC2

Caption: NF-κB consists of five subunits, RelA (p65), RelB, c-Rel, p50 (p105 precursor), and p52 (p100 precursor). In the canonical pathway: followed by exposure to an inducing stimulus, IκB is phosphorylated by activated IKKβ. The phosphorylated IκB then undergoes ubiquitination and proteasome-mediated degradation along with NF-κB nuclear localization. In the non-canonical pathway: IκB kinase is phosphorylated by NF-κB-inducing kinase following receptor ligation. Activated IKKα induces p100 phosphorylation, which undergoes partial proteolysis to p52 and translocates to the nucleus.
Paper: Long noncoding RNAs: fine-tuners hidden in the cancer signaling network. Shanshan Zhao, et al. Cell Death Discov. 2021;7:283. PMC8505617, F4
Pathway figure: The NFKB signaling pathway and the interactions between lncRNAs and the pathway
